Ortholog: Hepatitis C virus non-structural protein 4A
KEGG ortholog K22274
Symbol: NS4A

## Pathways
* Viral genome structure (map03230)
* Viral replication (map03240)
* Virion - Hepatitis viruses (map03272)
* Hepatitis C (map05160)

## Networks
* Hepatitis C virus (HCV) (nt06163)
* Hepatocellular carcinoma (nt06263)
* TLR signaling (nt06517)
* RLR signaling (nt06519)
* HCV NS3/4A to RIG-I-like receptor signaling pathway (N00271)
* HCV NS3/4A to TLR3-IRF3 signaling pathway (N00516)
* HCV NS3/4A to TLR3-IRF3 signaling pathway (N00517)

## Functional classification
* KEGG Orthology (KO) > Brite Hierarchies > Viral protein families > Viral proteins
* Viral proteins > +ssRNA viruses > Hepatitis C virus (Hepacivirus C)

## References
* Murayama A et al. Amino Acid Mutations in the NS4A Region of Hepatitis C Virus Contribute to Viral Replication and Infectious Virus Production. J Virol 91:e02124-16 (2017) doi:10.1128/JVI.02124-16
* Scheel TK and Rice CM. Understanding the hepatitis C virus life cycle paves the way for highly effective therapies. Nat Med 19:837-49 (2013) doi:10.1038/nm.3248
